lepb (ZFIN:ZDB-GENE-041210-183)
GO-CAM causal activity model. Organism: Danio rerio.

Annotated activities:
- lepb acts causally upstream of or within response to starvation [PMID 19293295]